valencene and 7-epi-α-selinene biosynthesis

Organisms with evidence: Vitis vinifera, Citrus sinensis, Perilla frutescens
Source: PlantCyc 17.0

Identifier: PWY-6291
Pathway class: Aroma Compound Biosynthesis; Sesquiterpenoid Biosynthesis
Linked pathways: (2E,6E)-farnesyl pyrophosphate -> trans, trans-farnesyl pyrophosphate biosynthesis
Expected taxonomic range: cellular organisms
References: PMID 15464152, 19359488

Summary:
Citrus-based cosmetic products occupy an important place in fragrance related industrial products. One of the main flavor contributing agents is a sesquiterpene called Valencene and it is easily isolated from valencia organes. It is present in a number of plant species.The biosynthesis of this sesquiterpene is facilitated by occurance of the valencene synthase [PMID 15464152]. Valencene has been isolated from fungi also. In grapes anthers have been found to be the floral structures that produce high amounts of sesquiterpens, indicative of their role for pollination via the volatiles of floral scent [PMID 19359488]. This happens during teh prebloom period differeing significantly from flower scent volatiles that are produced during bloom and mainly attributed to other floral parts such as petals, the localization of the TPS and its products in the pollen is a new way of studying the biology of scent formation and its use in the natural biology of pollinator attractant.

Reactions in order:
1. (2E,6E)-farnesyl pyrophosphate => 7-epi-α-selinene + pyrophosphate (EC 4.2.3.86; RXN-8609)
   enzyme: 7-epi-α-selinene synthase [Vitis vinifera], encoded by Valcs; evidence: PMID 19359488. Note: A cDNA clone was isolated from Vitis vinifera. The cDNA was recombinantly expressed in E.coli and functionally characterized. The gene named Valcs was shown to be a terpene synthase with 99% similarity to Val. The transcripts were expressed strongly in the flower anthers. The localization of the gene in developing anthers and pollen grains was examined with histochemical staining, fluorescence and electron microscopy. The Valcs was shown localizing close to the lipid bodies in maturing microspores.
   enzyme: 7-epi-α-selinene synthase [Vitis vinifera], encoded by Val; evidence: PMID 15464152. Note: A cDNA clone was isolated from tissues of Vitis vinifera. The cDNA was recombinantly expressed in E.coli and functionally characterized, the gene named Val was shown to be a terpene synthase. The enzyme catalyzed the cyclization of (2E,6E)-farnesyl diphosphate into two main products;(+)-valencene and 7-epi-α-selinene. The transcripts were expressed in flower buds of Vitis vinifera. The transcripts appear during during late ripening of the berries.
   enzyme: 7-epi-α-selinene synthase [Vitis vinifera], encoded by PNSeInt; evidence: PMID 20964856. Note: VvPNSesq is a terpene synthase enzyme found in the Pinot Noir variety of wine grapes. In vitro assays revealed that this enzyme makes a variety of products when incubated with isoprenoid precusors such as FPP. Selina-4,11-diene (34%) and intermedeol (30%) are the most prevalent reaction products, but the enzyme makes moderate levels of two other sesquiterpenoids, namely 7-epi-α-selinene (15%) and δ-selinene (14%), as well as low levels of several additional sesquiterpenoids, including, α-guaiene (3.5%), selina-5,11-diene (2%), and one unknown compound (1%). Interestingly, there are no published reports of grape making many of these sesquiterpenoids, including (+)-selina-4,11-diene and intermedeol leaving open the question of what compounds are synthesized by this enzyme in vivo.
2. (2E,6E)-farnesyl pyrophosphate => (+)-valencene + pyrophosphate (EC 4.2.3.73; RXN-8608)
   enzyme: valencene synthase [Vitis vinifera], encoded by Valcs; evidence: PMID 19359488. Note: A cDNA clone was isolated from Vitis vinifera. The cDNA was recombinantly expressed in E.coli and functionally characterized. The gene named Valcs was shown to be a terpene synthase with 99% similarity to Val. The transcripts were expressed strongly in the flower anthers. The localization of the gene in developing anthers and pollen grains was examined with histochemical staining, fluorescence and electron microscopy. The Valcs was shown localizing close to the lipid bodies in maturing microspores.
   enzyme: valencene synthase [Citrus sinensis], encoded by Tps1; evidence: PMID 14617067. Note: A cDNA clone was isolated from fruits citrus. The cDNA was recombinantly expressed in E.coli and functionally characterized, the gene named CsTps1 was shown to be a terpene synthase. The enzyme catalyzed the conversion of FPP into valencene. This gene is developmentally regulated and the transcript accumulates during fruit maturation stage.
   enzyme: valencene synthase [Vitis vinifera], encoded by Val; evidence: PMID 15464152. Note: A cDNA clone was isolated from tissues of Vitis vinifera. The cDNA was recombinantly expressed in E.coli and functionally characterized, the gene named Val was shown to be a terpene synthase. The enzyme catalyzed the cyclization of (2E,6E)-farnesyl diphosphate into two main products;(+)-valencene and 7-epi-α-selinene. The transcripts were expressed in flower buds of Vitis vinifera. The transcripts appear during during late ripening of the berries.

Genes (4): Valcs, Val, PNSeInt, Tps1
